# C1y-C1y:*-*:C1x+C5x+N1a-C1x+C5x+N1a
KEGG reaction class RC01718 (atom-type changes at the reaction centre, the different atoms and the matched atoms)

Substrate-product pairs:
* L-Lysine 1,6-lactam / D-2-Aminohexano-6-lactam

Reactions:
* L-Lysine 1,6-lactam <=> D-2-Aminohexano-6-lactam (R04736)
